Rtc and transcription (SBML model, repository sybila/biodivine-boolean-models)


Species
- Replication_space_transcription_space_complex_space__complex_double_space_membrane_space_vesicle_space_(DMV)_space_(builds_space_membrane_space_network_space_from_space_ER_space_membrane_space_and_space_accumulates_space_at_space_perinuclear_space_regions: symbol glyph2; levels 0-1
- Replication_space_transcription_space_complex_space__complex_double_space_membrane_space_vesicle_space_(DMV)_space_(builds_space_membrane_space_network_space_from_space_ER_space_membrane_space_and_space_accumulates_space_at_space_perinuclear_space_regions: symbol glyph3; levels 0-1
- complex_complex_default_compartment: symbol glyph8; levels 0-1
- CoV_space_poly-br_merase_space_complex_complex_default_compartment: symbol glyph5; levels 0-1
- CoV_space_poly-br_merase_space_complex_complex_double_space_membrane_space_vesicle_space_(DMV)_space_(builds_space_membrane_space_network_space_from_space_ER_space_membrane_space_and_space_accumulates_space_at_space_perinuclear_space_regions: symbol glyph4; levels 0-1
- complex_complex_double_space_membrane_space_vesicle_space_(DMV)_space_(builds_space_membrane_space_network_space_from_space_ER_space_membrane_space_and_space_accumulates_space_at_space_perinuclear_space_regions: symbol glyph6; levels 0-1
- nsp2: symbol glyph37; levels 0-1
- nsp5: symbol glyph67; levels 0-1
- nsp14: symbol glyph54; levels 0-1
- nsp3: symbol glyph45; levels 0-1
- nsp4: symbol glyph41; levels 0-1
- nsp15: symbol glyph52; levels 0-1
- pp1ab_default_compartment: symbol glyph40; levels 0-1
- nsp9_default_compartment: symbol glyph51; levels 0-1
- nsp16: symbol glyph36; levels 0-1
- (+)gRNA_space_(including_space_ORF1a_space_ORF1b)_gene_double_space_membrane_space_vesicle_space_(DMV)_space_(builds_space_membrane_space_network_space_from_space_ER_space_membrane_space_and_space_accumulates_space_at_space_perinuclear_space_regions: symbol glyph17; levels 0-1
- pp1a_double_space_membrane_space_vesicle_space_(DMV)_space_(builds_space_membrane_space_network_space_from_space_ER_space_membrane_space_and_space_accumulates_space_at_space_perinuclear_space_regions: symbol glyph46; levels 0-1
- nsp8_space_(I): symbol glyph49; levels 0-1
- nsp1: symbol glyph39; levels 0-1
- (+)sgRNA_space_(2-9)_gene: symbol glyph20; levels 0-1
- nsp9_double_space_membrane_space_vesicle_space_(DMV)_space_(builds_space_membrane_space_network_space_from_space_ER_space_membrane_space_and_space_accumulates_space_at_space_perinuclear_space_regions: symbol glyph42; levels 0-1
- nsp7: symbol glyph33; levels 0-1
- (+)gRNA_space_(including_space_ORF1a_space_ORF1b)_gene_default_compartment: symbol glyph13; levels 0-1; fixed
- nsp12: symbol glyph62; levels 0-1
- nsp13: symbol glyph34; levels 0-1
- pp1a_default_compartment: symbol glyph63; levels 0-1
- (-)gRNA_space_(including_space_ORF1a_space_ORF1b)_gene: symbol glyph16; levels 0-1
- pp1ab_double_space_membrane_space_vesicle_space_(DMV)_space_(builds_space_membrane_space_network_space_from_space_ER_space_membrane_space_and_space_accumulates_space_at_space_perinuclear_space_regions: symbol glyph53; levels 0-1
- nsp10: symbol glyph61; levels 0-1
- nsp11: symbol glyph66; levels 0-1
- nsp8_space_(II): symbol glyph50; levels 0-1
- viral_space_accessory: symbol glyph19; levels 0-1
- nsp6: symbol glyph56; levels 0-1
- structural_space_proteins: symbol glyph18; levels 0-1

Logical rules
- Replication_space_transcription_space_complex_space__complex_double_space_membrane_space_vesicle_space_(DMV)_space_(builds_space_membrane_space_network_space_from_space_ER_space_membrane_space_and_space_accumulates_space_at_space_perinuclear_space_regions (glyph2): level 1 if glyph3 = 1; otherwise 0
   inputs: Replication_space_transcription_space_complex_space__complex_double_space_membrane_space_vesicle_space_(DMV)_space_(builds_space_membrane_space_network_space_from_space_ER_space_membrane_space_and_space_accumulates_space_at_space_perinuclear_space_regions (glyph3) (activates)
- Replication_space_transcription_space_complex_space__complex_double_space_membrane_space_vesicle_space_(DMV)_space_(builds_space_membrane_space_network_space_from_space_ER_space_membrane_space_and_space_accumulates_space_at_space_perinuclear_space_regions (glyph3): level 1 if glyph5 = 1 and glyph51 = 1 and glyph8 = 1 and glyph13 = 1; otherwise 0
   inputs: CoV_space_poly-br_merase_space_complex_complex_default_compartment (activates), nsp9_default_compartment (activates), complex_complex_default_compartment (activates), (+)gRNA_space_(including_space_ORF1a_space_ORF1b)_gene_default_compartment (activates)
- complex_complex_default_compartment: level 1 if glyph49 = 1 and glyph50 = 1 and glyph33 = 1; otherwise 0
   inputs: nsp8_space_(I) (activates), nsp8_space_(II) (activates), nsp7 (activates)
- CoV_space_poly-br_merase_space_complex_complex_default_compartment: level 1 if glyph54 = 1 and glyph61 = 1 and glyph62 = 1; otherwise 0
   inputs: nsp14 (activates), nsp10 (activates), nsp12 (activates)
- CoV_space_poly-br_merase_space_complex_complex_double_space_membrane_space_vesicle_space_(DMV)_space_(builds_space_membrane_space_network_space_from_space_ER_space_membrane_space_and_space_accumulates_space_at_space_perinuclear_space_regions: level 1 if glyph2 = 1; otherwise 0
   inputs: Replication_space_transcription_space_complex_space__complex_double_space_membrane_space_vesicle_space_(DMV)_space_(builds_space_membrane_space_network_space_from_space_ER_space_membrane_space_and_space_accumulates_space_at_space_perinuclear_space_regions (glyph2) (activates)
- complex_complex_double_space_membrane_space_vesicle_space_(DMV)_space_(builds_space_membrane_space_network_space_from_space_ER_space_membrane_space_and_space_accumulates_space_at_space_perinuclear_space_regions: level 1 if glyph2 = 1; otherwise 0
   inputs: Replication_space_transcription_space_complex_space__complex_double_space_membrane_space_vesicle_space_(DMV)_space_(builds_space_membrane_space_network_space_from_space_ER_space_membrane_space_and_space_accumulates_space_at_space_perinuclear_space_regions (glyph2) (activates)
- nsp2: level 1 if glyph63 = 1; otherwise 0
   inputs: pp1a_default_compartment (activates)
- nsp5: level 1 if glyph63 = 1; otherwise 0
   inputs: pp1a_default_compartment (activates)
- nsp14: level 1 if glyph40 = 1; otherwise 0
   inputs: pp1ab_default_compartment (activates)
- nsp3: level 1 if glyph63 = 1; otherwise 0
   inputs: pp1a_default_compartment (activates)
- nsp4: level 1 if glyph63 = 1; otherwise 0
   inputs: pp1a_default_compartment (activates)
- nsp15: level 1 if glyph40 = 1; otherwise 0
   inputs: pp1ab_default_compartment (activates)
- pp1ab_default_compartment: level 1 if glyph13 = 1; otherwise 0
   inputs: (+)gRNA_space_(including_space_ORF1a_space_ORF1b)_gene_default_compartment (activates)
- nsp9_default_compartment: level 1 if glyph63 = 1; otherwise 0
   inputs: pp1a_default_compartment (activates)
- nsp16: level 1 if glyph40 = 1; otherwise 0
   inputs: pp1ab_default_compartment (activates)
- (+)gRNA_space_(including_space_ORF1a_space_ORF1b)_gene_double_space_membrane_space_vesicle_space_(DMV)_space_(builds_space_membrane_space_network_space_from_space_ER_space_membrane_space_and_space_accumulates_space_at_space_perinuclear_space_regions: level 1 if glyph2 = 1; otherwise 0
   inputs: Replication_space_transcription_space_complex_space__complex_double_space_membrane_space_vesicle_space_(DMV)_space_(builds_space_membrane_space_network_space_from_space_ER_space_membrane_space_and_space_accumulates_space_at_space_perinuclear_space_regions (glyph2) (activates)
- pp1a_double_space_membrane_space_vesicle_space_(DMV)_space_(builds_space_membrane_space_network_space_from_space_ER_space_membrane_space_and_space_accumulates_space_at_space_perinuclear_space_regions: level 1 if glyph17 = 1; otherwise 0
   inputs: (+)gRNA_space_(including_space_ORF1a_space_ORF1b)_gene_double_space_membrane_space_vesicle_space_(DMV)_space_(builds_space_membrane_space_network_space_from_space_ER_space_membrane_space_and_space_accumulates_space_at_space_perinuclear_space_regions (activates)
- nsp8_space_(I): level 1 if glyph63 = 1; otherwise 0
   inputs: pp1a_default_compartment (activates)
- nsp1: level 1 if glyph63 = 1; otherwise 0
   inputs: pp1a_default_compartment (activates)
- (+)sgRNA_space_(2-9)_gene: level 1 if glyph3 = 1; otherwise 0
   inputs: Replication_space_transcription_space_complex_space__complex_double_space_membrane_space_vesicle_space_(DMV)_space_(builds_space_membrane_space_network_space_from_space_ER_space_membrane_space_and_space_accumulates_space_at_space_perinuclear_space_regions (glyph3) (activates)
- nsp9_double_space_membrane_space_vesicle_space_(DMV)_space_(builds_space_membrane_space_network_space_from_space_ER_space_membrane_space_and_space_accumulates_space_at_space_perinuclear_space_regions: level 1 if glyph2 = 1; otherwise 0
   inputs: Replication_space_transcription_space_complex_space__complex_double_space_membrane_space_vesicle_space_(DMV)_space_(builds_space_membrane_space_network_space_from_space_ER_space_membrane_space_and_space_accumulates_space_at_space_perinuclear_space_regions (glyph2) (activates)
- nsp7: level 1 if glyph63 = 1; otherwise 0
   inputs: pp1a_default_compartment (activates)
- nsp12: level 1 if glyph40 = 1; otherwise 0
   inputs: pp1ab_default_compartment (activates)
- nsp13: level 1 if glyph40 = 1; otherwise 0
   inputs: pp1ab_default_compartment (activates)
- pp1a_default_compartment: level 1 if glyph13 = 1; otherwise 0
   inputs: (+)gRNA_space_(including_space_ORF1a_space_ORF1b)_gene_default_compartment (activates)
- (-)gRNA_space_(including_space_ORF1a_space_ORF1b)_gene: level 1 if glyph2 = 1; otherwise 0
   inputs: Replication_space_transcription_space_complex_space__complex_double_space_membrane_space_vesicle_space_(DMV)_space_(builds_space_membrane_space_network_space_from_space_ER_space_membrane_space_and_space_accumulates_space_at_space_perinuclear_space_regions (glyph2) (activates)
- pp1ab_double_space_membrane_space_vesicle_space_(DMV)_space_(builds_space_membrane_space_network_space_from_space_ER_space_membrane_space_and_space_accumulates_space_at_space_perinuclear_space_regions: level 1 if glyph17 = 1; otherwise 0
   inputs: (+)gRNA_space_(including_space_ORF1a_space_ORF1b)_gene_double_space_membrane_space_vesicle_space_(DMV)_space_(builds_space_membrane_space_network_space_from_space_ER_space_membrane_space_and_space_accumulates_space_at_space_perinuclear_space_regions (activates)
- nsp10: level 1 if glyph63 = 1; otherwise 0
   inputs: pp1a_default_compartment (activates)
- nsp11: level 1 if glyph63 = 1; otherwise 0
   inputs: pp1a_default_compartment (activates)
- nsp8_space_(II): level 1 if glyph63 = 1; otherwise 0
   inputs: pp1a_default_compartment (activates)
- viral_space_accessory: level 1 if glyph20 = 1; otherwise 0
   inputs: (+)sgRNA_space_(2-9)_gene (activates)
- nsp6: level 1 if glyph63 = 1; otherwise 0
   inputs: pp1a_default_compartment (activates)
- structural_space_proteins: level 1 if glyph20 = 1; otherwise 0
   inputs: (+)sgRNA_space_(2-9)_gene (activates)